A compound

Properties:
Formula: C30H40O8
Exact mass: 528.2723
Mol weight: 528.63

Classification:
Phytochemical compounds > Terpenoids > Diterpenoids (C20) > Daphnanes

This compound is Terpenoid EA-I.
KEGG compound C09198
Also called: Excoecariatoxin; 22,23,24,25-Tetradehydro-simplexin

Cross-references:
CAS: 92219-48-2
PubChem: 11390
KNApSAcK: C00003490
NIKKAJI: J2.768.915I
